iECDH10B_1368: genome-scale metabolic model of Escherichia coli str. K-12 substr. DH10B
A model in the BiGG Models knowledgebase.

The model has 2742 reactions, 1947 metabolites and 1326 genes. Metabolites by compartment: cytosol 1083, periplasm 479, extracellular space 385.

Subsystems (reactions, genes):
- Extracellular exchange: 384, 0
- Transport, Inner Membrane: 332, 237
- Transport, Outer Membrane Porin: 271, 7
- Glycerophospholipid Metabolism: 246, 24
- Cofactor and Prosthetic Group Biosynthesis: 227, 179
- Alternate Carbon Metabolism: 190, 168
- Nucleotide Salvage Pathway: 139, 76
- Cell Envelope Biosynthesis: 135, 54
- Inorganic Ion Transport and Metabolism: 117, 79
- Lipopolysaccharide Biosynthesis / Recycling: 71, 56
- Membrane Lipid Metabolism: 52, 15
- Oxidative Phosphorylation: 49, 91
- Transport, Outer Membrane: 47, 25
- Arginine and Proline Metabolism: 41, 41
- Murein Recycling: 38, 29
- Unassigned: 27, 32
- Purine and Pyrimidine Biosynthesis: 26, 22
- Tyrosine, Tryptophan, and Phenylalanine Metabolism: 23, 24
- tRNA Charging: 22, 23
- Glycolysis/Gluconeogenesis: 22, 32
- Threonine and Lysine Metabolism: 19, 19
- Transport Outer Membrane Porin: 18, 4
- Methionine Metabolism: 16, 14
- Murein Biosynthesis: 15, 10
- Transport: 15, 14
- Citric Acid Cycle: 14, 21
- Cysteine Metabolism: 14, 25
- Glycine and Serine Metabolism: 14, 14
- Nitrogen Metabolism: 13, 16
- Valine, Leucine, and Isoleucine Metabolism: 12, 9
- Pentose Phosphate Pathway: 12, 14
- Aromatic Acid Breakdown: 12, 12
- Pyruvate Metabolism: 11, 36
- Alanine and Aspartate Metabolism: 10, 13
- Histidine Metabolism: 10, 9
- Methylglyoxal Metabolism: 9, 8
- Folate Metabolism: 9, 10
- Anaplerotic Reactions: 8, 10
- Intracellular demand: 7, 0
- Glutamate Metabolism: 6, 10
- Transport Inner Membrane: 5, 2
- Biomass and maintenance functions: 4, 2
- Glyoxylate Metabolism: 4, 4
- Exchange: 4, 5
- Lysine Metabolism: 3, 3
- Transport; Inner Membrane: 3, 1
- Reactions with no subsystem: 3, 2
- penicillin breakdown: 2, 4
- Lipopolysaccharide Biosynthesis Recycling: 2, 6
- Alternate Carbon source: 2, 1
- Transport Outer Membrane: 1, 5
- Histidine metabolism: 1, 0
- Translation: 1, 1
- Phenylalanine Metabolism: 1, 5
- Tryptophan metabolism: 1, 1
- Pentose and Glucuronate Interconversions: 1, 1
- purine metabolism: 1, 1

Biomass reaction E. coli biomass objective function (iJO1366) - WT - with 53.95 GAM estimate: 0.000223 10-Formyltetrahydrofolate [cytosol] + 0.000223 2-Demethylmenaquinol 8 [cytosol] + 2.5e-05 [2Fe-2S] iron-sulfur cluster [cytosol] + 0.000248 [4Fe-4S] iron-sulfur cluster [cytosol] + 0.000223 5-Methyltetrahydrofolate [cytosol] + 0.000279 Acetyl-CoA [cytosol] + 0.000223 Adenosylcobalamin [cytosol] + 0.499149 L-Alanine [cytosol] + 0.000223 S-Adenosyl-L-methionine [cytosol] + 0.28742 L-Arginine [cytosol] + 0.234232 L-Asparagine [cytosol] + 0.234232 L-Aspartate [cytosol] + 54.12 ATP [cytosol] + 0.000116 Bis-molybdopterin guanine dinucleotide [cytosol] + 2e-06 Biotin [cytosol] + 0.004952 Calcium [cytosol] + 0.000223 Chorismate [cytosol] + 0.004952 Chloride [cytosol] + 0.002944 Cardiolipin (tetrahexadecanoyl, n-C16:0) [periplasm] + 0.00229 Cardiolipin (tetrahexadec-9-enoyl, n-C16:1) [periplasm] + 0.00118 Cardiolipin (tetraoctadec-11-enoyl, n-C18:1) [periplasm] + 0.000168 Coenzyme A [cytosol] + 2.4e-05 Co2+ [cytosol] + 0.008151 Core oligosaccharide lipid A [extracellular space] + 0.129799 CTP [cytosol] + 0.000674 Copper [cytosol] + 0.088988 L-Cysteine [cytosol] + 0.024805 DATP [cytosol] + 0.025612 DCTP [cytosol] + 0.025612 DGTP [cytosol] + 0.024805 DTTP [cytosol] + 0.000223 Enterochelin [cytosol] + 0.000223 Flavin adenine dinucleotide oxidized [cytosol] + 0.006388 Fe2+ [cytosol] + 0.007428 Iron (Fe3+) [cytosol] + 0.255712 L-Glutamine [cytosol] + 0.255712 L-Glutamate [cytosol] + 0.595297 Glycine [cytosol] + 0.154187 Glycogen [cytosol] + 0.000223 Reduced glutathione [cytosol] + 0.209121 GTP [cytosol] + 48.7529 H2O [cytosol] + 0.000223 Heme O [cytosol] + 0.092056 L-Histidine [cytosol] + 0.282306 L-Isoleucine [cytosol] + 0.18569 Potassium [cytosol] + 0.437778 L-Leucine [cytosol] + 3e-06 Lipoate (protein bound) [cytosol] + 0.333448 L-Lysine [cytosol] + 3.1e-05 Malonyl CoA [cytosol] + 0.149336 L-Methionine [cytosol] + 0.008253 Magnesium [cytosol] + 0.000223 5,10-Methylenetetrahydrofolate [cytosol] + 0.000658 Manganese [cytosol] + 7e-06 Molybdate [cytosol] + 7e-06 Molybdopterin cytosine dinucleotide [cytosol] + 7e-06 Molybdopterin guanine dinucleotide [cytosol] + 0.000223 Menaquinol 8 [cytosol] + 0.001345 Two linked disacharide tripeptide murein units (uncrosslinked, middle of chain) [periplasm] + 0.000605 Two disacharide linked murein units, tripeptide crosslinked tetrapeptide (A2pm->D-ala) (middle of chain) [periplasm] + 0.005381 Two linked disacharide tetrapeptide murein units (uncrosslinked, middle of chain) [periplasm] + 0.005448 Two disacharide linked murein units, tetrapeptide corsslinked tetrapeptide (A2pm->D-ala) (middle of chain) [periplasm] + 0.000673 Three disacharide linked murein units (tetrapeptide crosslinked tetrapeptide (A2pm->D-ala) & tetrapeptide corsslinked tetrapeptide (A2pm->D-ala)) (middle of chain) [periplasm] + 0.001787 Nicotinamide adenine dinucleotide [cytosol] + 4.5e-05 Nicotinamide adenine dinucleotide - reduced [cytosol] + 0.000112 Nicotinamide adenine dinucleotide phosphate [cytosol] + 0.000335 Nicotinamide adenine dinucleotide phosphate - reduced [cytosol] + 0.012379 Ammonium [cytosol] + 0.000307 Nickel [cytosol] + 0.012366 Phosphatidylethanolamine (dihexadecanoyl, n-C16:0) [cytosol] + 0.031798 Phosphatidylethanolamine (dihexadecanoyl, n-C16:0) [periplasm] + 0.009618 Phosphatidylethanolamine (dihexadec-9enoyl, n-C16:1) [cytosol] + 0.024732 Phosphatidylethanolamine (dihexadec-9enoyl, n-C16:1) [periplasm] + 0.004957 Phosphatidylethanolamine (dioctadec-11-enoyl, n-C18:1) [cytosol] + 0.012747 Phosphatidylethanolamine (dioctadec-11-enoyl, n-C18:1) [periplasm] + 0.005707 Phosphatidylglycerol (dihexadecanoyl, n-C16:0) [cytosol] + 0.004892 Phosphatidylglycerol (dihexadecanoyl, n-C16:0) [periplasm] + 0.004439 Phosphatidylglycerol (dihexadec-9-enoyl, n-C16:1) [cytosol] + 0.003805 Phosphatidylglycerol (dihexadec-9-enoyl, n-C16:1) [periplasm] + 0.002288 Phosphatidylglycerol (dioctadec-11-enoyl, n-C18:1) [cytosol] + 0.001961 Phosphatidylglycerol (dioctadec-11-enoyl, n-C18:1) [periplasm] + 0.180021 L-Phenylalanine [cytosol] + 0.000223 Protoheme [cytosol] + 0.214798 L-Proline [cytosol] + 0.03327 Putrescine [cytosol] + 0.000223 Pyridoxal 5'-phosphate [cytosol] + 0.000223 Ubiquinol-8 [cytosol] + 0.000223 Riboflavin [cytosol] + 0.209684 L-Serine [cytosol] + 0.000223 Siroheme [cytosol] + 0.004126 Sulfate [cytosol] + 0.006744 Spermidine [cytosol] + 9.8e-05 Succinyl-CoA [cytosol] + 0.000223 5,6,7,8-Tetrahydrofolate [cytosol] + 0.000223 Thiamine diphosphate [cytosol] + 0.246506 L-Threonine [cytosol] + 0.055234 L-Tryptophan [cytosol] + 0.133993 L-Tyrosine [cytosol] + 5.5e-05 Undecaprenyl diphosphate [cytosol] + 0.140101 UTP [cytosol] + 0.411184 L-Valine [cytosol] + 0.000324 Zinc [cytosol] => 53.95 ADP [cytosol] + 53.95 H+ [cytosol] + 53.9459 Phosphate [cytosol] + 0.749831 Diphosphate [cytosol]

Biomass reaction E. coli biomass objective function (iJO1366) - core - with 53.95 GAM estimate: 0.000223 10-Formyltetrahydrofolate [cytosol] + 2.6e-05 [2Fe-2S] iron-sulfur cluster [cytosol] + 0.000223 2-Octaprenyl-6-hydroxyphenol [cytosol] + 0.00026 [4Fe-4S] iron-sulfur cluster [cytosol] + 0.513689 L-Alanine [cytosol] + 0.000223 S-Adenosyl-L-methionine [cytosol] + 0.295792 L-Arginine [cytosol] + 0.241055 L-Asparagine [cytosol] + 0.241055 L-Aspartate [cytosol] + 54.1248 ATP [cytosol] + 0.000122 Bis-molybdopterin guanine dinucleotide [cytosol] + 2e-06 Biotin [cytosol] + 0.005205 Calcium [cytosol] + 0.005205 Chloride [cytosol] + 0.000576 Coenzyme A [cytosol] + 2.5e-05 Co2+ [cytosol] + 0.133508 CTP [cytosol] + 0.000709 Copper [cytosol] + 0.09158 L-Cysteine [cytosol] + 0.026166 DATP [cytosol] + 0.027017 DCTP [cytosol] + 0.027017 DGTP [cytosol] + 0.026166 DTTP [cytosol] + 0.000223 Flavin adenine dinucleotide oxidized [cytosol] + 0.006715 Fe2+ [cytosol] + 0.007808 Iron (Fe3+) [cytosol] + 0.26316 L-Glutamine [cytosol] + 0.26316 L-Glutamate [cytosol] + 0.612638 Glycine [cytosol] + 0.215096 GTP [cytosol] + 48.6015 H2O [cytosol] + 0.094738 L-Histidine [cytosol] + 0.290529 L-Isoleucine [cytosol] + 0.195193 Potassium [cytosol] + 0.019456 KDO(2)-lipid IV(A) [extracellular space] + 0.450531 L-Leucine [cytosol] + 0.343161 L-Lysine [cytosol] + 0.153686 L-Methionine [cytosol] + 0.008675 Magnesium [cytosol] + 0.000223 5,10-Methylenetetrahydrofolate [cytosol] + 0.000691 Manganese [cytosol] + 7e-06 Molybdate [cytosol] + 0.013894 Two disacharide linked murein units, pentapeptide crosslinked tetrapeptide (A2pm->D-ala) (middle of chain) [periplasm] + 0.001831 Nicotinamide adenine dinucleotide [cytosol] + 0.000447 Nicotinamide adenine dinucleotide phosphate [cytosol] + 0.013013 Ammonium [cytosol] + 0.000323 Nickel [cytosol] + 0.017868 Phosphatidylethanolamine (dihexadecanoyl, n-C16:0) [cytosol] + 0.045946 Phosphatidylethanolamine (dihexadecanoyl, n-C16:0) [periplasm] + 0.054154 Phosphatidylethanolamine (dihexadec-9enoyl, n-C16:1) [cytosol] + 0.02106 Phosphatidylethanolamine (dihexadec-9enoyl, n-C16:1) [periplasm] + 0.185265 L-Phenylalanine [cytosol] + 0.000223 Protoheme [cytosol] + 0.221055 L-Proline [cytosol] + 0.000223 Pyridoxal 5'-phosphate [cytosol] + 0.000223 Riboflavin [cytosol] + 0.215792 L-Serine [cytosol] + 0.000223 Siroheme [cytosol] + 0.004338 Sulfate [cytosol] + 0.000223 5,6,7,8-Tetrahydrofolate [cytosol] + 0.000223 Thiamine diphosphate [cytosol] + 0.253687 L-Threonine [cytosol] + 0.056843 L-Tryptophan [cytosol] + 0.137896 L-Tyrosine [cytosol] + 5.5e-05 Undecaprenyl diphosphate [cytosol] + 0.144104 UTP [cytosol] + 0.423162 L-Valine [cytosol] + 0.000341 Zinc [cytosol] => 53.95 ADP [cytosol] + 53.95 H+ [cytosol] + 53.9457 Phosphate [cytosol] + 0.773903 Diphosphate [cytosol]